Data on one enzyme class from the literature (BRENDA) (part 13 of 17)

Variants (continued):
- I205K (site-directed mutagenesis, the mutant CaMKII shows reduced activity with vimentin compared to the wild-type enzyme); Homo sapiens [Tsui 2005]
- K42M/T286D (inactive CaMKII mutant); Mus musculus, Rattus norvegicus [Slonimsky 2006]
- K42R (mutation without enzymatic activity); Rattus norvegicus [Houston 2008]
- K43M (site-directed mutagenesis, catalytically inactive form of CaMKIIgamma); Mus musculus [Medvedev 2014]
- K50E (site-directed mutagenesis and truncation mutation constructing mutant K50E 1-295, the mutant isozyme CaM-KIalpha is constitutively active); Xenopus laevis [Saneyoshi 2003]
- K52A (site-directed mutagenesis, inactive mutant, loss-of-function in embryonic cortical neurons elicits a specific impairment in dendrite morphogenesis); Mus musculus [Takemoto-Kimura 2007]
- K52E (site-directed mutagenesis, inactive mutant); Rattus norvegicus [Kamata 2007b]
- K52E/I286E/H287D/Q288D/S289D/W303S/F307A (site-directed mutagenesis of CaMKIalpha isozyme, the mutant is inactive and unable to bind Ca2+ and calmodulin); Rattus norvegicus [Kamata 2007b]
- K53E (site-directed mutagenesis and truncation mutation constructing mutant K50E 1-297, the mutant isozyme CaM-KI LiKbeta is constitutively active); Xenopus laevis [Saneyoshi 2003]
- K60E (mutant is kinase dead); Gallus gallus [Perez-Garcia 2008]
- K75E (site-directed mutagenesis, catalytically inactive CaMKIV mutant); Homo sapiens [Pan 2005]
- L324A (site-directed mutagenesis, Thr271 phosphorylation is abolished in the L324A mutant compared to the wild-type); Medicago truncatula [Miller 2013]
- L333A (site-directed mutagenesis, Thr271 phosphorylation is enhanced in the L324A mutant compared to the wild-type, resulting in a constitutively active enzyme); Medicago truncatula [Miller 2013]
- L916R (site-directed mutagenesis, mutation in the calmodulin binding site residue abolishes the calmodulin binding); Nicotiana tabacum [Ma 2004]
- Mammalia [Deguchi 2008]
- P274E (the P274E mutation significantly reduces the inhibitory effect of 7H-benzimidazo(2,1-a)benz(de)isoquinoline-7-one-3-carboxylate (i.e. STO-609) on the isoenzyme CaMKKbeta); Homo sapiens [Kukimoto-Niino 2011]
- R323A (site-directed mutagenesis, the mutant is unable to autoactivate); Medicago truncatula [Miller 2013]
- R924E/K925E/K926E/K927E (site-directed mutagenesis, mutations break the basic amphiphilic alpha-helix structure of the calmodulin binding site, the mutant is not capable of calmodulin binding); Nicotiana tabacum [Ma 2004]
- S322A (site-directed mutagenesis, the mutant is able to autoactivate); Medicago truncatula [Miller 2013]
- S343A (site-directed mutagenesis, Thr271 phosphorylation is reduced in the mutant compared to the wild-type); Medicago truncatula [Miller 2013]
- T180A (site-directed mutagenesis, the mutant enzyme shows highly reduced activity compared to the wild-type enzyme, the mutant is phosphorylated and activated by CaM-KKalpha); Homo sapiens [Ishikawa 2003]
- T200A (site-directed mutagenesis, phosphorylation site mutant of CaMKIV, no activation by phosphorylation through CaMKK, no stimulation by ionomycin in absence of Ca2+ and calmodulin); Mus musculus [Anderson 2004]
- T200A (site-directed mutagenesis, the mutant CaMKIV is not phosphorylated by CaMKKbeta and is thus incapable of developing autonomous activity and control gene transcription, the same effect occurs due to combination of T200A with calmodulin binding site mutations, overview); Homo sapiens [Chow 2005]
- T271A (site-directed mutagenesis, the mutant is able to autoactivate); Medicago truncatula [Miller 2013]
- T271D (site-directed mutagenesis, the mutant is able to autoactivate); Medicago truncatula [Miller 2013]
- T271I (site-directed mutagenesis, the mutant is able to autoactivate); Medicago truncatula [Miller 2013]
- T271X (autoactivation of CCaMK by mutation of Thr271); Medicago truncatula [Miller 2013]
- T286A (mutant clustering behaviour is similar compared to the wild type enzyme); Rattus norvegicus [Grant 2008]
- T286A (mutant shows 50% reduction in phosphorylation activity); Mus musculus [Lo Iacono 2008]
- T286A (site-directed mutagenesis); Rattus norvegicus [Coultrap 2014]
- T286A (the mutant is constitutively active and capable of only transient Ca2+-dependent activation); Rattus norvegicus [Houston 2008]
- T286D (constitutively active CaMKII mutant); Mus musculus, Rattus norvegicus [Slonimsky 2006]
- T286D (mutant mimics autophosphorylation at Thr286); Rattus norvegicus [Grant 2008]
- T286D (site-directed mutagenesis, the mutant CaMKII exhibits poor self-association in recombinant HEK-293 cells and is impaired in autophosphorylation); Rattus norvegicus [Hudmon 2005]
- T286D (site-sirected mutagenesis of alpha isozyme residue, the mutant is impaired in autophosphorylation and completely in neurite extension); Rattus norvegicus [Yamauchi 2005]
- T286D (site-sirected mutagenesis of alpha isozyme residue, the mutant is impaired in autophosphorylation and partially in neurite extension); Rattus norvegicus [Yamauchi 2005]
- T286D (the mutant is constitutively active and Ca2+-independent); Rattus norvegicus [Houston 2008]
- T286E/D135N (phosphomimic mutant, lower melting temperature. Distinct changes in backbone order upon binding of Ca2+/CaM to the T286E/D135N mutant); Caenorhabditis elegans [Hoffman 2011]
- T287A (site-directed mutagenesis, an autophosphorylation-deficient CAMK2B mouse mutant. Nearly complete absence of T287-phosphorylated CAMK2B in Camk2bT287A/T287A mice without changes in T286-phosphorylated CAMK2A or total levels of both CAMK2A and CAMK2B); Mus musculus [Kool 2016]
- T287D (constitutively active CaMKIId mutant); Homo sapiens [Masaoka 2008]
- T287D (constitutively active mutant); Rattus norvegicus [Grueter 2008]
- T287D (site-directed mutagenesis, the Ca2+-independent mutant expression leads to reduced viability of flies, the toxic effect can be rescued by tetracycline, expression of the mutant in brain mushroom bodies does not affect the immediate memory, overview); Drosophila melanogaster [Mehren 2004]
- T287D/K43M (kinase dead CaMKIId mutant); Homo sapiens [Masaoka 2008]
- W919R (site-directed mutagenesis, mutation in the calmodulin binding site residue abolishes the calmodulin binding); Nicotiana tabacum [Ma 2004]

Subunits:
- CAMKIV structure-function analysis, pH dependence, molecular dynamics simulations and three-dimensional structure analysis, overview; Homo sapiens [Naz 2016a]
- CaMK1 contains 11 subdomains of the kinase catalytic domain, lacks EF hands for Ca2+ binding, and is structurally similar to the mammalian enzyme; Nicotiana tabacum [Ma 2004]
- CaMKII is a 12-subunit holoenzyme comprised of homo- or heteromers of alpha, beta, gamma, and delta subunits encoded by 4 different genes. The CaMK family shares considerable sequence homology and domain structure. They all have an N-terminal catalytic domain and a central auto-inhibitory and Ca2+/CaM-binding domain. CaMKII also has a unique C-terminal association domain involved in multimerization of the holoenzyme; Mus musculus [Medvedev 2014]
- modelling of two stable states for CCaMK: an inactive form that predominates at basal Ca2+ concentrations and involves a hydrogen bond network between the CaM binding and kinase domains and an active form that predominates during Ca2+ oscillations associated with CaM binding; Medicago truncatula [Miller 2013]
- molecular conformation and structure analysis of alpha and beta isozymes; Rattus norvegicus [Yamauchi 2005]
- multimeric complex formation by CL3 in cortical neurons; Mus musculus [Takemoto-Kimura 2007]
- structural analysis of the interaction between a junction region J, the calmodulin-like region, and Ca2+, overview; Arabidopsis thaliana [Christodoulou 2004]
- structure of the CaMKII kinase and regulatory domains, in the basal inactive state, the substrate binding S-site is blocked by the regulatory domain, which is held in place in part by interactions with the neighboring T-site; Rattus norvegicus [Coultrap 2014]
- the N-terminal part, residues 1-290, contains the catalytic site; Rattus norvegicus [Ishiguro 2007]
- the enzyme has an open, active conformation and a closed, inactive conformation; Mammalia [Johnson 1996]
- x * 141000, SDS-PAGE; Gallus gallus [Scott-Woo 1988, Ngai 1984, Ngai 1985]
- x * 18735, calculation from nucleotide sequence; Rattus norvegicus [Ono 1989]
- x * 30000, SDS-PAGE; Bos taurus [Ishiguro 1992]
- x * 42000, calculation from nucleotide sequence; Rattus norvegicus [Cho 1994]
- x * 42519, amino acid sequence calculation; Physarum polycephalum [Nakamura 2005]
- x * 43000, CaMKIgamma2, SDS-PAGE, x * 53000, CaMKIgamma1, SDS-PAGE; Rattus norvegicus [Nishimura 2003]
- x * 43000, SDS-PAGE; Rattus norvegicus [Boulton 1991]
- x * 43000, amino acid sequence calculation, x * 45000, SDS-PAGE; Xenopus laevis [Saneyoshi 2003]
- x * 43800, amino acid sequence calculation, x * 45000, SDS-PAGE; Xenopus laevis [Saneyoshi 2003]
- x * 46895, SDS-PAGE; Aspergillus nidulans [Kornstein 1992]
- x * 50000 + x * 60000, SDS-PAGE; Rattus norvegicus, Bos taurus [Baudier 1987]
- x * 51000 + x * 60000, phosphorylated enzyme, SDS-PAGE; Rattus norvegicus, Aplysia californica [Schulman 1985]
- x * 51925, calculation from nucleotide sequence; Homo sapiens [Kitani 1994]
- x * 52000, isozyme CaMKIIdelta2, SDS-PAGE; Rattus norvegicus [House 2007]
- x * 56000, SDS-PAGE; Gallus gallus [Ikebe 1990]
- x * 58100, calculated from amino acid sequence; Sogatella furcifera [Wang 2019]
- x * 59038, calculation from nucleotide sequence; Rattus norvegicus [Tobimatsu 1988]
- x * 60200 Da, calculation from nucleotide sequence; Medicago sativa [Davletova 2001]
- x * 62600, calculated from amino acid sequence; Laodelphax striatellus [Wang 2019]
- x * 63987, calculated from amino acid sequence; Coprinopsis cinerea [Yamashita 2018]
- x * 64300, calculated from amino acid sequence; Nilaparvata lugens [Wang 2019]
- x * 65000 + x * 67000; Rattus norvegicus [Ohmstede 1989]
- x * 66000, SDS-PAGE; Coprinopsis cinerea [Yamashita 2018]
- x * 68000; Rattus norvegicus [Tokumitsu 1995]
- x * 70000, SDS-PAGE; Funaria hygrometrica [D'Souza 2003]
- dimer (alphabeta); Rattus norvegicus [Yamagata 2004]
- dodecamer (CaMKII forms 12meric holoenzymes via C-terminal association domains, with the kinase domains radiating outward); Rattus norvegicus [Coultrap 2014]
- monomer (1 * 40000, isozyme CaMKI); Homo sapiens [Ishida 2008]
- monomer (1 * 60000, isozyme CaMKIV); Homo sapiens [Ishida 2008]
- monomer (1 * 69000, SDS-PAGE); Candida albicans [Dhillon 2003]
- monomer (CaMKIV and CaMKI); Mus musculus, Homo sapiens, Oryctolagus cuniculus [Maier 2007]
- multimer (CaM-KII is a multimer of 10-12 catalytic subunits due to self-association); Mus musculus, Homo sapiens, Rattus norvegicus [Rodriguez-Mora 2005b]
- multimer (CaMKII, hetero- or homomultimer); Homo sapiens, Rattus norvegicus, Sus scrofa, Oryctolagus cuniculus [Zhang 2004]
- multimer (CaMKII, hetero-or homonultimer); Mus musculus [Zhang 2004]
- multimer (CaMKII, homo-and heteromultimers); Mus musculus, Homo sapiens, Oryctolagus cuniculus [Maier 2007]
- octadecamer (10 * 54000, alpha isozyme, + 8 * 60000, beta isozyme, CaMKII, SDS-PAGE); Rattus norvegicus [Yamauchi 2005]
- oligomer; Mammalia [Deguchi 2008]
- oligomer (CaMKII is a multimeric holoenzyme composed of six to twelve subunits encoded by 4 separate genes); Rattus norvegicus [Mattiazzi 2007]
- oligomer (isozyme CaMKII); Homo sapiens [Ishida 2008]

Molecular weight:
- recombinant CPK-1, gel filtration; Arabidopsis thaliana [Christodoulou 2004]
- 141000 Da (x * 141000, SDS-PAGE); Gallus gallus [Scott-Woo 1988, Ngai 1984, Ngai 1985]
- 18735 Da (x * 18735, calculation from nucleotide sequence); Rattus norvegicus [Ono 1989]
- 30000 Da (x * 30000, SDS-PAGE); Bos taurus [Ishiguro 1992]
- 40000 Da (SDS-PAGE); Gallus gallus [Perez-Garcia 2008]
- 40000 Da (isozyme CaMKI); Homo sapiens [Ishida 2008]
- 40000 Da (rat, growth-factor activated fibroblasts, gel filtration, sucrose density gradient centrifugation); Rattus norvegicus [Hoshi 1989]
- 40620 Da (calculated from sequence); Danio rerio [Nimura 2010]
- 41300 Da (estimated from amino acid sequence); Gallus gallus [Perez-Garcia 2008]
- 41340 Da; Homo sapiens [Haribabu 1995]
- 42000 Da (Xenopus sp., gel filtration); Xenopus sp. [Sturgill 1988]
- 42000 Da (x * 42000, calculation from nucleotide sequence); Rattus norvegicus [Cho 1994]
- 42519 Da (x * 42519, amino acid sequence calculation); Physarum polycephalum [Nakamura 2005]
- 43000 Da (x * 43000, CaMKIgamma2, SDS-PAGE, x * 53000, CaMKIgamma1, SDS-PAGE); Rattus norvegicus [Nishimura 2003]
- 43000 Da (x * 43000, SDS-PAGE); Rattus norvegicus [Boulton 1991]
- 43000 Da (x * 43000, amino acid sequence calculation, x * 45000, SDS-PAGE); Xenopus laevis [Saneyoshi 2003]
- 43800 Da (x * 43800, amino acid sequence calculation, x * 45000, SDS-PAGE); Xenopus laevis [Saneyoshi 2003]
- 45000 Da (x * 43000, amino acid sequence calculation, x * 45000, SDS-PAGE); Xenopus laevis [Saneyoshi 2003]
- 45000 Da (x * 43800, amino acid sequence calculation, x * 45000, SDS-PAGE); Xenopus laevis [Saneyoshi 2003]
- 46895 Da (x * 46895, SDS-PAGE); Aspergillus nidulans [Kornstein 1992]
- 50000 Da (SDS-PAGE); Rattus norvegicus [Wang 2008a]
- 50000 Da (isoform alpha, monomer, determined by SDS-PAGE and Western blot analysis); Mammalia [Deguchi 2008]
- 50000 Da (x * 50000 + x * 60000, SDS-PAGE); Rattus norvegicus, Bos taurus [Baudier 1987]
- 500000-560000 Da (brain CaMKII, gel filtration); Rattus norvegicus [Yamauchi 2005]
- 51000 Da (x * 51000 + x * 60000, phosphorylated enzyme, SDS-PAGE); Rattus norvegicus, Aplysia californica [Schulman 1985]
- 519000 Da (rat lung, gel filtration, sucrose density gradient centrifugation); Rattus norvegicus [Schulman 1985]
- 51925 Da (x * 51925, calculation from nucleotide sequence); Homo sapiens [Kitani 1994]
- 52000 Da (x * 52000, isozyme CaMKIIdelta2, SDS-PAGE); Rattus norvegicus [House 2007]
- 53000 Da (x * 43000, CaMKIgamma2, SDS-PAGE, x * 53000, CaMKIgamma1, SDS-PAGE); Rattus norvegicus [Nishimura 2003]
- 54000 Da (10 * 54000, alpha isozyme, + 8 * 60000, beta isozyme, CaMKII, SDS-PAGE); Rattus norvegicus [Yamauchi 2005]
- 550000 Da (isozyme CaMKII); Homo sapiens [Ishida 2008]
- 56000 Da (x * 56000, SDS-PAGE); Gallus gallus [Ikebe 1990]
- 580000 Da (rat brain, gel filtration); Rattus norvegicus [Schulman 1985]
- 59038 Da (x * 59038, calculation from nucleotide sequence); Rattus norvegicus [Tobimatsu 1988]
- 60000 Da (10 * 54000, alpha isozyme, + 8 * 60000, beta isozyme, CaMKII, SDS-PAGE); Rattus norvegicus [Yamauchi 2005]
- 60000 Da (isoform beta, monomer, determined by SDS-PAGE and Western blot analysis); Mammalia [Deguchi 2008]
- 60000 Da (isozyme CaMKIV); Homo sapiens [Ishida 2008]
- 60000 Da (x * 50000 + x * 60000, SDS-PAGE); Rattus norvegicus, Bos taurus [Baudier 1987]
- 60000 Da (x * 51000 + x * 60000, phosphorylated enzyme, SDS-PAGE); Rattus norvegicus, Aplysia californica [Schulman 1985]
- 60200 Da (x * 60200 Da, calculation from nucleotide sequence); Medicago sativa [Davletova 2001]
- 65000 Da (x * 65000 + x * 67000); Rattus norvegicus [Ohmstede 1989]
- 67000 Da (x * 65000 + x * 67000); Rattus norvegicus [Ohmstede 1989]
- 68000 Da (x * 68000); Rattus norvegicus [Tokumitsu 1995]
- 69000 Da (1 * 69000, SDS-PAGE); Candida albicans [Dhillon 2003]
- 70000 Da (x * 70000, SDS-PAGE); Funaria hygrometrica [D'Souza 2003]
- 71000 Da (gel filtration); Candida albicans [Dhillon 2003]

pH optimum:
- pI: 4.9; Rattus norvegicus [Schanen 1992]
- 7 (assay at); Homo sapiens, Mus musculus [Li 2005, Coultrap 2010]
- 7.4 (assay at); Mus musculus, Homo sapiens [Anderson 2004, Nafzger 2016, Fischer 2013, Bele 2016]
- 7.5 (activity assay); Mus musculus [Luo 2008]
- 7.5 (assay at); Physarum polycephalum, Rattus norvegicus, Xenopus laevis, Homo sapiens, Mus musculus, Sus scrofa, Funaria hygrometrica, Danio rerio, Medicago truncatula [Nakamura 2005, Toscano 2005, Saneyoshi 2003, Ishikawa 2003, Song 2004, Chow 2005, Robison 2005, D'Souza 2003, Nishimura 2003, Yamamoto 2005, Ishiguro 2006, Nimura 2010, Miller 2013]
- 7.5-9; Gallus gallus [Ikebe 1990]
- 7.6 (assay at); Rattus norvegicus, Homo sapiens [Uboha 2007, Huynh 2011]
- 8; Candida albicans [Dhillon 2003]
- 8 (assay at); Rattus norvegicus, Homo sapiens [Oh 2004, Hoffman 2013]

Enzyme: EC 2.7.11.17: Ca2+/calmodulin-dependent protein kinase.

References:
[Schulman 1985] Schulman, H.; Kuret, J.; Bennett Jefferson, A.; Nose, P.S.; Spitzer, K.H. Ca2+/calmodulin-dependent microtubule-associated protein 2 kinase: broad substrate specificity and multifunctional potential in diverse tissues (1985), Biochemistry, 24, 5320-5327.
[Schanen 1992] Schanen, N.C.; Landreth, G. Isolation and characterization of microtubule-associated protein 2 (MAP2) kinase from rat brain (1992), Mol. Brain Res., 14, 43-50.
[Baudier 1987] Baudier, J.; Cole, R.D. Phosphorylation of tau proteins to a state like that in Alzheimers brain is catalyzed by a calcium/calmodulin-dependent kinase and modulated by phospholipids (1987), J. Biol. Chem., 262, 17577-17583.
[Boulton 1991] Boulton, T.G.; Gregory, J.S.; Cobb, M.H. Purification and properties of extracellular signal-regulated kinase 1, an insulin-stimulated microtubule-associated protein 2 kinase (1991), Biochemistry, 30, 278-286.
[Hoshi 1989] Hoshi, M.; Nishida, E.; Sakai, H. Characterization of a mitogen-activated, Ca2+-sensitive microtubule-associated protein-2 kinase (1989), Eur. J. Biochem., 184, 477-486.
[Sturgill 1988] Sturgill, T.W.; Ray, L.B.; Erikson, E.; Maller, J.L. Insulin-stimulated MAP-2 kinase phosphorylates and activates ribosomal protein S6 kinase II (1988), Nature, 334, 715-718.
[Ishiguro 1992] Ishiguro, K.; Takamatsu, M.; Tomizawa, K.; Omori, A.; Takahashi, M.; Arioka, M.; Uchida, T.; Imahori, K. Tau protein kinase I converts normal tau protein into A68-like component of paired helical filaments (1992), J. Biol. Chem., 267, 10897-10901.
[Johnson 1996] Johnson, L.N.; Noble, M.E.M.; Owen, D.J. Active and inactive protein kinases: structural basis for regulation (1996), Cell, 85, 149-158.
[Tokumitsu 1995] Tokumitsu, H.; Enslen, H.; Soderling, T.R. Characterization of a Ca2+/calmodulin-dependent protein kinase cascade. Molecular cloning and expression of calcium/calmodulin-dependent protein kinase kinase (1995), J. Biol. Chem., 270, 19320-19324.
[Tobimatsu 1988] Tobimatsu, T.; Kameshita, I.; Fujisawa, H. Molecular cloning of the cDNA encoding the third polypeptide (gamma) of brain calmodulin-dependent protein kinase II (1988), J. Biol. Chem., 263, 16082-16086.
[Ohmstede 1989] Ohmstede, C.A.; Jensen, K.F.; Sahyoun, N.E. Ca2+/calmodulin-dependent protein kinase enriched in cerebellar granule cells. Identification of a novel neuronal calmodulin-dependent protein kinase (1989), J. Biol. Chem., 264, 5866-5875.
[Ono 1989] Ono, T.; Slaughter, G.R.; Cook, R.G.; Means, A.R. Molecular cloning sequence and distribution of rat calspermin, a high affinity calmodulin-binding protein (1989), J. Biol. Chem., 264, 2081-2087.
[Kornstein 1992] Kornstein, L.B.; Gaiso, M.L.; Hammell, R.L.; Bartelt, D.C. Cloning and sequence determination of a cDNA encoding Aspergillus nidulans calmodulin-dependent multifunctional protein kinase (1992), Gene, 113, 75-82.
[Haribabu 1995] Haribabu, B.; Hook, S.S.; Selbert, M.A.; Goldstein, E.G.; Tomhave, E.D.; Edelman, A.M.; Snyderman, R.; Means, A.R. Human calcium-calmodulin dependent protein kinase I: cDNA cloning, domain structure and activation by phosphorylation at threonine-177 by calcium-calmodulin dependent protein kinase I kinase (1995), EMBO J., 14, 3679-3686.
[Kitani 1994] Kitani, T.; Okuno, S.; Fujisawa, H. cDNA cloning and expression of human calmodulin-dependent protein kinase IV (1994), J. Biochem., 115, 637-640.
[Cho 1994] Cho, F.S.; Phillips, K.S.; Bogucki, B.; Weaver, T.E. Characterization of a rat cDNA clone encoding calcium/calmodulin-dependent protein kinase I (1994), Biochim. Biophys. Acta, 1224, 156-160.
[Davletova 2001] Davletova, S.; Meszaros, T.; Miskolczi, P.; Oberschall, A.; Torok, K.; Magyar, Z.; Dudits, D.; Deak, M. Auxin and heat shock activation of a novel member of the calmodulin like domain protein kinase gene family in cultured alfalfa cells (2001), J. Exp. Bot., 52, 215-221.
[Scott-Woo 1988] Scott-Woo, G.C.; Walsh, M.P. Autophosphorylation of smooth-muscle caldesmon (1988), Biochem. J., 252, 463-472.
[Ngai 1984] Ngai, P.K.; Walsh, M.P. Inhibition of smooth muscle actin-activated myosin Mg2+-ATPase activity by caldesmon (1984), J. Biol. Chem., 259, 13656-13659.
[Ngai 1985] Ngai, P.K.; Walsh, M.P. Properties of caldesmon isolated from chicken gizzard (1985), Biochem. J., 230, 695-707.
[Ikebe 1990] Ikebe, M.; Reardon, S.; Scott-Woo, G.C.; Zhou, Z.; Koda, Y. Purification and characterization of calmodulin-dependent multifunctional protein kinase from smooth muscle: isolation of caldesmon kinase (1990), Biochemistry, 29, 11242-11248.
[Nakamura 2005] Nakamura, A.; Hanyuda, Y.; Okagaki, T.; Takagi, T.; Kohama, K. A calmodulin-dependent protein kinase from lower eukaryote Physarum polycephalum (2005), Biochem. Biophys. Res. Commun., 328, 838-844.
[Yamauchi 2005] Yamauchi, T. Neuronal Ca2+/calmodulin-dependent protein kinase II - discovery, progress in a quarter of a century, and perspective: implication for learning and memory (2005), Biol. Pharm. Bull., 28, 1342-1354.
[Toscano 2005] Toscano, C.D.; O'Callaghan, J.P.; Guilarte, T.R. Calcium/calmodulin-dependent protein kinase II activity and expression are altered in the hippocampus of Pb2+-exposed rats (2005), Brain Res., 1044, 51-58.
[Zhang 2004] Zhang, T.; Brown, J.H. Role of Ca2+/calmodulin-dependent protein kinase II in cardiac hypertrophy and heart failure (2004), Cardiovasc. Res., 63, 476-486.
[Saneyoshi 2003] Saneyoshi, T.; Kume, S.; Mikoshiba, K. Calcium/calmodulin-dependent protein kinase I in Xenopus laevis (2003), Comp. Biochem. Physiol. B, 134B, 499-507.
[Pan 2005] Pan, F.; Means, A.R.; Liu, J.O. Calmodulin-dependent protein kinase IV regulates nuclear export of Cabin1 during T-cell activation (2005), EMBO J., 24, 2104-2113.
[Rodriguez-Mora 2005b] Rodriguez-Mora, O.; LaHair, M.M.; Howe, C.J.; McCubrey, J.A.; Franklin, R.A. Calcium/calmodulin-dependent protein kinases as potential targets in cancer therapy (2005), Expert Opin. Ther. Targets, 9, 791-808.
[Ishikawa 2003] Ishikawa, Y.; Tokumitsu, H.; Inuzuka, H.; Murata-Hori, M.; Hosoya, H.; Kobayashi, R. Identification and characterization of novel components of a Ca2+/calmodulin-dependent protein kinase cascade in HeLa cells (2003), FEBS Lett., 550, 57-63.
[Song 2004] Song, T.; Hatano, N.; Horii, M.; Tokumitsu, H.; Yamaguchi, F.; Tokuda, M.; Watanabe, Y. Calcium/calmodulin-dependent protein kinase I inhibits neuronal nitric-oxide synthase activity through serine 741 phosphorylation (2004), FEBS Lett., 570, 133-137.
[Oh 2004] Oh, J.S.; Manzerra, P.; Kennedy, M.B. Regulation of the neuron-specific Ras GTPase-activating protein, synGAP, by Ca2+/calmodulin-dependent protein kinase II (2004), J. Biol. Chem., 279, 17980-17988.
[Christodoulou 2004] Christodoulou, J.; Malmendal, A.; Harper, J.F.; Chazin, W.J. Evidence for differing roles for each lobe of the calmodulin-like domain in a calcium-dependent protein kinase (2004), J. Biol. Chem., 279, 29092-29100.
[Anderson 2004] Anderson, K.A.; Noeldner, P.K.; Reece, K.; Wadzinski, B.E.; Means, A.R. Regulation and function of the calcium/calmodulin-dependent protein kinase IV/protein serine/threonine phosphatase 2A signaling complex (2004), J. Biol. Chem., 279, 31708-31716.
[Chow 2005] Chow, F.A.; Anderson, K.A.; Noeldner, P.K.; Means, A.R. The autonomous activity of calcium/calmodulin-dependent protein kinase IV is required for its role in transcription (2005), J. Biol. Chem., 280, 20530-20538.
[Robison 2005] Robison, A.J.; Bass, M.A.; Jiao, Y.; MacMillan, L.B.; Carmody, L.C.; Bartlett, R.K.; Colbran, R.J. Multivalent interactions of calcium/calmodulin-dependent protein kinase II with the postsynaptic density proteins NR2B, densin-180, and alpha-actinin-2 (2005), J. Biol. Chem., 280, 35329-35336.
[Tsui 2005] Tsui, J.; Inagaki, M.; Schulman, H. Calcium/calmodulin-dependent protein kinase II (CaMKII) localization acts in concert with substrate targeting to create spatial restriction for phosphorylation (2005), J. Biol. Chem., 280, 9210-9216.
[D'Souza 2003] D'Souza, J.S.; Johri, M.M. Purification and characterization of a Ca2+-dependent/calmodulin-stimulated protein kinase from moss chloronema cells (2003), J. Biosci., 28, 223-233.
[Nishimura 2003] Nishimura, H.; Sakagami, H.; Uezu, A.; Fukunaga, K.; Watanabe, M.; Kondo, H. Cloning, characterization and expression of two alternatively splicing isoforms of Ca2+/calmodulin-dependent protein kinase Ig in the rat brain (2003), J. Neurochem., 85, 1216-1227.
[Yamagata 2004] Yamagata, Y.; Obata, K. Ca2+/calmodulin-dependent protein kinase II is reversibly autophosphorylated, inactivated and made sedimentable by acute neuronal excitation in rats in vivo (2004), J. Neurochem., 91, 745-754.
[Yamamoto 2005] Yamamoto, H.; Hiragami, Y.; Murayama, M.; Ishizuka, K.; Kawahara, M.; Takashima, A. Phosphorylation of tau at serine 416 by Ca2+/calmodulin-dependent protein kinase II in neuronal soma in brain (2005), J. Neurochem., 94, 1438-1447.
[Mehren 2004] Mehren, J.E.; Griffith, L.C. Calcium-independent calcium/calmodulin-dependent protein kinase II in the adult Drosophila CNS enhances the training of pheromonal cues (2004), J. Neurosci., 24, 10584-10593.
[Hudmon 2005] Hudmon, A.; Lebel, E.; Roy, H.; Sik, A.; Schulman, H.; Waxham, M.N.; De Koninck, P. A mechanism for Ca2+/calmodulin-dependent protein kinase II clustering at synaptic and nonsynaptic sites based on self-association (2005), J. Neurosci., 25, 6971-6983.
[Li 2005] Li, H.; Aluko, R.E. Kinetics of the inhibition of calcium/calmodulin-dependent protein kinase II by pea protein-derived peptides (2005), J. Nutr. Biochem., 16, 656-662.
[Dhillon 2003] Dhillon, N.K.; Sharma, S.; Khuller, G.K. Biochemical characterization of Ca2+/calmodulin dependent protein kinase from Candida albicans (2003), Mol. Cell. Biochem., 252, 183-191.
[Ma 2004] Ma, L.; Liang, S.; Jones, R.L.; Lu, Y.T. Characterization of a novel calcium/calmodulin-dependent protein kinase from tobacco (2004), Plant Physiol., 135, 1280-1293.
[House 2007] House, S.J.; Ginnan, R.G.; Armstrong, S.E.; Singer, H.A. Calcium/calmodulin-dependent protein kinase II-delta isoform regulation of vascular smooth muscle cell proliferation (2007), Am. J. Physiol. Cell Physiol., 292, C2276-C2287.
[Maier 2007] Maier, L.S.; Bers, D.M. Role of Ca2+/calmodulin-dependent protein kinase (CaMK) in excitation-contraction coupling in the heart (2007), Cardiovasc. Res., 73, 631-640.
[Mattiazzi 2007] Mattiazzi, A.; Vittone, L.; Mundina-Weilenmann, C. Ca2+/calmodulin-dependent protein kinase: a key component in the contractile recovery from acidosis (2007), Cardiovasc. Res., 73, 648-656.
[Uboha 2007] Uboha, N.V.; Flajolet, M.; Nairn, A.C.; Picciotto, M.R. A calcium- and calmodulin-dependent kinase Ialpha/microtubule affinity regulating kinase 2 signaling cascade mediates calcium-dependent neurite outgrowth (2007), J. Neurosci., 27, 4413-4423.
[Ishiguro 2006] Ishiguro, K.; Green, T.; Rapley, J.; Wachtel, H.; Giallourakis, C.; Landry, A.; Cao, Z.; Lu, N.; Takafumi, A.; Goto, H.; Daly, M.J.; Xavier, R.J. Ca2+/calmodulin-dependent protein kinase II is a modulator of CARMA1-mediated NF-kappaB activation (2006), Mol. Cell. Biol., 26, 5497-5508.
[Ishiguro 2007] Ishiguro, K.; Ando, T.; Goto, H.; Xavier, R. Bcl10 is phosphorylated on Ser138 by Ca2+/calmodulin-dependent protein kinase II (2007), Mol. Immunol., 44, 2095-2100.
[Takemoto-Kimura 2007] Takemoto-Kimura, S.; Ageta-Ishihara, N.; Nonaka, M.; Adachi-Morishima, A.; Mano, T.; Okamura, M.; Fujii, H.; Fuse, T.; Hoshino, M.; Suzuki, S.; Kojima, M.; Mishina, M.; Okuno, H.; Bito, H. Regulation of dendritogenesis via a lipid-raft-associated Ca2+/calmodulin-dependent protein kinase CLICK-III/CaMKIgamma (2007), Neuron, 54, 755-770.
[Kamata 2007b] Kamata, A.; Sakagami, H.; Tokumitsu, H.; Owada, Y.; Fukunaga, K.; Kondo, H. Spatiotemporal expression of four isoforms of Ca2+/calmodulin-dependent protein kinase I in brain and its possible roles in hippocampal dendritic growth (2007), Neurosci. Res., 57, 86-97.
[Slonimsky 2006] Slonimsky, J.D.; Mattaliano, M.D.; Moon, J.I.; Griffith, L.C.; Birren, S.J. Role for calcium/calmodulin-dependent protein kinase II in the p75-mediated regulation of sympathetic cholinergic transmission (2006), Proc. Natl. Acad. Sci. USA, 103, 2915-2919.
[Grueter 2008] Grueter, C.E.; Abiria, S.A.; Wu, Y.; Anderson, M.E.; Colbran, R.J. Differential regulated interactions of calcium/calmodulin-dependent protein kinase II with isoforms of voltage-gated calcium channel beta subunits (2008), Biochemistry, 47, 1760-1767.
[Ishida 2008] Ishida, A.; Sueyoshi, N.; Shigeri, Y.; Kameshita, I. Negative regulation of multifunctional Ca2+/calmodulin-dependent protein kinases: physiological and pharmacological significance of protein phosphatases (2008), Br. J. Pharmacol., 154, 729-740.
[Wang 2008a] Wang, P.; Wang, W.P.; Sun-Zhang, W.P.; Wang, H.X.; Yan-Lou, H.X.; Fan, Y.H. Impaired spatial learning related with decreased expression of calcium/calmodulin-dependent protein kinase IIalpha and cAMP-response element binding protein in the pentylenetetrazol-kindled rats (2008), Brain Res., 1238, 108-117.
[Grant 2008] Grant, P.A.; Best, S.L.; Sanmugalingam, N.; Alessio, R.; Jama, A.M.; Toeroek, K. A two-state model for Ca2+/CaM-dependent protein kinase II (alphaCaMKII) in response to persistent Ca2+ stimulation in hippocampal neurons (2008), Cell Calcium, 44, 465-478.
[Masaoka 2008] Masaoka, T.; Nishi, M.; Ryo, A.; Endo, Y.; Sawasaki, T. The wheat germ cell-free based screening of protein substrates of calcium/calmodulin-dependent protein kinase II delta (2008), FEBS Lett., 582, 1795-1801.
[Perez-Garcia 2008] Perez-Garcia, M.J.; Gou-Fabregas, M.; de Pablo, Y.; Llovera, M.; Comella, J.X.; Soler, R.M. Neuroprotection by neurotrophic factors and membrane depolarization is regulated by calmodulin kinase IV (2008), J. Biol. Chem., 283, 4133-4144.
[Lo Iacono 2008] Lo Iacono, L.; Gross, C. Alpha-Ca2+/calmodulin-dependent protein kinase II contributes to the developmental programming of anxiety in serotonin receptor 1A knock-out mice (2008), J. Neurosci., 28, 6250-6257.
[Houston 2008] Houston, C.M.; Hosie, A.M.; Smart, T.G. Distinct regulation of beta2 and beta3 subunit-containing cerebellar synaptic GABAA receptors by calcium/calmodulin-dependent protein kinase II (2008), J. Neurosci., 28, 7574-7584.
[Deguchi 2008] Deguchi, A.; Hata, M.; Uhara, T.; Yamauchi, T. Domain structure responsible for the different properties between alpha and beta Ca2+/calmodulin-dependent protein kinase II analyzed by their chimera enzymes (2008), Brain Res., 1238, 1-11.
[Luo 2008] Luo, F.; Yang, C.; Chen, Y.; Shukla, P.; Tang, L.; Wang, L.X.; Wang, Z.J. Reversal of chronic inflammatory pain by acute inhibition of Ca2+/calmodulin-dependent protein kinase II (2008), J. Pharmacol. Exp. Ther., 325, 267-275.
[Huynh 2011] Huynh, Q.K.; Pagratis, N. Kinetic mechanisms of Ca++/calmodulin dependent protein kinases (2011), Arch. Biochem. Biophys., 506, 130-136.
[Hoffman 2013] Hoffman, L.; Farley, M.M.; Waxham, M.N. Calcium-calmodulin-dependent protein kinase II isoforms differentially impact the dynamics and structure of the actin cytoskeleton (2013), Biochemistry, 52, 1198-1207.
[Hoffman 2011] Hoffman, L.; Stein, R.A.; Colbran, R.J.; Mchaourab, H.S. Conformational changes underlying calcium/calmodulin-dependent protein kinase II activation (2011), EMBO J., 30, 1251-1262.
[Nimura 2010] Nimura, T.; Sugiyama, Y.; Sueyoshi, N.; Shigeri, Y.; Ishida, A.; Kameshita, I. A minimum size homologue of Ca2+/calmodulin-dependent protein kinase IV naturally occurring in zebrafish (2010), J. Biochem., 147, 857-865.
[Coultrap 2010] Coultrap, S.J.; Buard, I.; Kulbe, J.R.; DellAcqua, M.L.; Bayer, K.U. CaMKII autonomy is substrate-dependent and further stimulated by Ca2+/calmodulin (2010), J. Biol. Chem., 285, 17930-17937.
[Kukimoto-Niino 2011] Kukimoto-Niino, M.; Yoshikawa, S.; Takagi, T.; Ohsawa, N.; Tomabechi, Y.; Terada, T.; Shirouzu, M.; Suzuki, A.; Lee, S.; Yamauchi, T.; Okada-Iwabu, M.; Iwabu, M.; Kadowaki, T.; Minokoshi, Y.; Yokoyama, S. Crystal structure of the Ca2+/calmodulin-dependent protein kinase kinase in complex with the inhibitor STO-609 (2011), J. Biol. Chem., 286, 22570-22579.
[Naz 2016a] Naz, H.; Shahbaaz, M.; Bisetty, K.; Islam, A.; Ahmad, F.; Hassan, M.I. Effect of pH on the structure, function, and stability of human calcium/calmodulin-dependent protein kinase IV: combined spectroscopic and MD simulation studies (2016), Biochem. Cell Biol., 94, 221-228.
[Nafzger 2016] Nafzger, S.; Rougier, J.S. Calcium/calmodulin-dependent serine protein kinase CASK modulates the L-type calcium current (2016), Cell Calcium, 61, 10-21.
[Medvedev 2014] Medvedev, S.; Stein, P.; Schultz, R.M. Specificity of calcium/calmodulin-dependent protein kinases in mouse egg activation (2014), Cell Cycle, 13, 1482-1488.
[Fischer 2013] Fischer, T.H.; Herting, J.; Tirilomis, T.; Renner, A.; Neef, S.; Toischer, K.; Ellenberger, D.; Foerster, A.; Schmitto, J.D.; Gummert, J.; Schoendube, F.A.; Hasenfuss, G.; Maier, L.S.; Sossalla, S. Ca2+/calmodulin-dependent protein kinase II and protein kinase A differentially regulate sarcoplasmic reticulum Ca2+ leak in human cardiac pathology (2013), Circulation, 128, 970-981.
[Coultrap 2014] Coultrap, S.J.; Bayer, K.U. Nitric oxide induces Ca2+-independent activity of the Ca2+/calmodulin-dependent protein kinase II (CaMKII) (2014), J. Biol. Chem., 289, 19458-19465.
[Bele 2016] Bele, T.; Fabbretti, E. The scaffold protein calcium/calmodulin-dependent serine protein kinase controls ATP release in sensory ganglia upon P2X3 receptor activation and is part of an ATP keeper complex (2016), J. Neurochem., 138, 587-597.
[Miller 2013] Miller, J.B.; Pratap, A.; Miyahara, A.; Zhou, L.; Bornemann, S.; Morris, R.J.; Oldroyd, G.E. Calcium/calmodulin-dependent protein kinase is negatively and positively regulated by calcium, providing a mechanism for decoding calcium responses during symbiosis signaling (2013), Plant Cell, 25, 5053-5066.
[Kool 2016] Kool, M.; Van De Bree, J.; Bodde, H.; Elgersma, Y.; Van Woerden, G. The molecular, temporal and region-specific requirements of the beta isoform of calcium/calmodulin-dependent protein kinase type 2 (CAMK2B) in mouse locomotion (2016), Sci. Rep., 6, 26989.
[Yamashita 2018] Yamashita, M.; Sueyoshi, N.; Yamada, H.; Katayama, S.; Senga, Y.; Takenaka, Y.; Ishida, A.; Kameshita, I.; Shigeri, Y. Characterization of CoPK02, a Ca2+/calmodulin-dependent protein kinase in mushroom Coprinopsis cinerea (2018), Biosci. Biotechnol. Biochem., 82, 1335-1343 .
[Wang 2019] Wang, W.X.; Lai, F.X.; Wan, P.J.; Fu, Q.; Zhu, T.H. Molecular characterization of Ca2+/calmodulin-dependent protein kinase II isoforms in three rice planthoppers - Nilaparvata lugens, Laodelphax striatellus, and Sogatella furcifera (2019), Int. J. Mol. Sci., 20, 3014 .